Organism: Rattus norvegicus
Source: PhosphoSitePlus regulatory sites

Modified sites with a known effect (1):
- T177 phosphorylation: DPGSVLStACGTPGY | domain Pkinase | function: molecular association, regulation | protein binding: NUMBL (induced); SYN1 (induced); CREB iso1 (induced) | PMID 16105844

Protein: Camk1 (calcium/calmodulin-dependent protein kinase I)
Protein type: EC 2.7.11.17; KINASE; Kinase, protein; Protein kinase, CAMK; Protein kinase, Ser/Thr (non-receptor)
UniProt: Q63450
